Lysolecithin, increased
Key event 2263, AOP-Wiki

Level of organisation: Cellular
Component: object lysophosphatidylcholine (CHEBI:60479), action increased
Upstream events: Neuropathy target esterase, inhibited
Downstream events: Lysolecithin cell membrane integration, increased; Increase, Inflammation
Taxa (evidence): Homo sapiens
Sex: Unspecific

Part of:
- Inhibition of neuropathy target esterase leading to delayed neuropathy via lysolecithin cell membrane integration (AOP 543, as key event)
- Inhibition of neuropathy target esterase leading to delayed neuropathy via increased inflammation (AOP 544, as key event)

How it works:
LPC is a mixture of various fatty acid tails that are the hydrolysis products of phospholipids (McMurran, Zhao, & Franklin, 2019). LPC has been noted to be distributed along cell membranes of many cell types (Sato, 1973; Lee & Chan, 1977; McMurran, Zhao, & Franklin, 2019). It has numerous physiologic functions across tissues, including roles in receptor binding (particularly G protein-coupled receptors and Toll-like receptors), ion channel activation, and as a chemoattractant for inflammatory molecules (Liu, et al., 2020; Hachem & Nacir, 2022). In addition, LPC is known to be able to promote demyelination and as a result has been widely used in vitro to study certain neurodegenerative diseases such as multiple sclerosis and Alzheimer's disease (McMurran, Zhao, & Franklin, 2019; Liu, et al., 2020; Birgbauer, Rao, & Webb, 2004). LPC levels are regulated by the activity of numerous enzymes in the body. They are produced through phospholipase activity and eliminated by various lysophospholipases (Liu, et al., 2020; Quistad & Casida, 2004). Therefore, inhibition of some of these regulatory enzymes could cause alterations in the local concentration of LPC in tissues.

References:
Birgbauer, E., Rao, T. S., & Webb, M. (2004). Lysolecithin induces demyelination in vitro in a cerebellar slice culture system. Journal of Neuroscience Research, 78(2), 157-166.
Hachem, M., & Nacir, H. (2022). Emerging Role of Phospholipids and Lysophospholipids for Improving Brain Docosahexaenoic Acid as Potential Preventive and Therapeutic Strategies for Neurological Diseases. International Journal of Molecular Sciences, 23(7), 3969.
Lee, Y., & Chan, S. I. (1977). Effect of Lysolecithin on the Structure and Permeability of Lecithin Bilayer Vesicles. Biochemistry, 16(7), 1303-1309.
Liu, P., Zhu, W., Chen, C., Yan, B., Zhu, L., Chen, X., & Peng, C. (2020). The mechanisms of lysophosphatidylcholine in the development of diseases. Life Sciences, 247, 117443.
McMurran, C. E., Zhao, C., & Franklin, R. J. (2019). Toxin-Based Models to Investigate Demyelination and Remyelination. In D. A. Lyons, & L. Kegel, Oligodendrocytes: Methods and Protocols (pp. 377–396). Springer.
Quistad, G., & Casida, J. E. (2004). Lysophospholipase inhibition by organophosphorus toxicants. Toxicology and Applied Pharmacology, 196(3), 319-326.
Sato, T. (1973). Variability in the Lysolecithin Content of Human Erythrocyte Membranes. Chemical and Pharmaceutical Bulletin, 21(1), 176-183.